# Mitogen-activated protein kinase KSS1 (KSS1, YGR040W, UniProt P14681); also called MAP kinase KSS1, Kinase suppressor of SST2

Organism: Saccharomyces cerevisiae S288C
EC: 2.7.11.24
General function: signal transduction involved in filamentous growth
Specific function: Together with closely related FUS3, KSS1 is the final kinase in the signal transduction cascade regulating activation/repression of the mating and filamentation pathways, induced by pheromone and nitrogen/carbon limitation, respectively. Phosphorylated KSS1 activates both pathways, whereas activated FUS3 activates the mating but suppresses the filamentation pathway. KSS1 activity is down-regulated by FUS3 during pheromone induction to prevent inappropriate activation of the filamentation pathway. During induction of filamentation, KSS1 activates the transcription factor STE12 resulting in its binding to and activation of filamentation specific genes. Non-activated KSS1 has a kinase-independent repressive effect on STE12 transcriptional activity, that is mediated by direct binding to STE12 and depends on the presence of DIG1 and DIG2, and that is required for the suppression of filamentation under normal growth conditions. SSN3/SRB10 contributes further to the suppression of filamentation under these conditions by reducing STE12 stability independent of KSS1. FUS3 can partially compensate for the lack of KSS1 but filamentation becomes constitutively induced at a low level in the absence of any signal. KSS1 phosphorylates STE7, STE5, FAR1, DIG1, DIG2, STE12, and SST2.

## Pathways
Stress-activated signalling pathways: starvation test 1 (PW003483)

## Gene Ontology
Function: cytoplasm; invasive growth in response to glucose limitation; protein phosphorylation; signal transduction involved in filamentous growth; periplasmic space; MAP kinase activity; transcription factor binding; cell cycle; negative regulation of sequence-specific DNA binding transcription factor activity; ATP binding; pheromone-dependent signal transduction involved in conjugation with cellular fusion; nucleus